# RB1
Organism: Homo sapiens

Complexes listed under this subunit:
1. RB1 x2, E2F2 x3 [PDB; PDB:1n4m]
2. RB1 x2, TP53BP1 x2 [PDB; PDB:4cri]
3. Rb1-Runx2 complex: RB1, RUNX2 [Compleat; PMID 11545733]
4. RB1-TFAP2A complex: TFAP2A, RB1 [CORUM, Compleat; PMID 9632747]
5. TRIM27-RB1 complex: RB1, TRIM27 [CORUM, Compleat; PMID 15837424]
6. Rb-E2F complex: RB1, CEBPA, PRMT2, E2F1 [Compleat; PMID 19149898]
7. L3MBTL1 complex: RB1, CBX3, L3MBTL1 [ComplexPortal; PMID 14755292]
8. CEBPE-E2F1-RB1 complex: RB1, E2F1, CEBPE [CORUM, Compleat; PMID 12947005]
9. RB1(hypophosphorylated)-E2F4 complex: RB1, E2F4 [CORUM, Compleat; PMID 9380698]
10. RB1 x2 [PDB; PDB:9dgk, PDB:3pom, PDB:9dhu, PDB:4ell, PDB:9dhf, PDB:1gux, PDB:9dhc]
11. RB-E2F1 complex: RB1 x8, E2F1 x4 [CORUM, Compleat, PDB; PMID 1531040, 17380128; PDB:1o9k]
12. Rb-tal-1-E2A-Lmo2-Ldb1 complex: RB1, TCF3, TAL1, LMO2, LDB1 [CORUM, Compleat; PMID 10866689]
13. RB1-E2F3-DP1 transcriptional repressor complex: E2F3, RB1, TFDP1 [ComplexPortal; PMID 14755292]
14. RB1-E2F1-DP1 transcriptional repressor complex: RB1, E2F1, TFDP1 [ComplexPortal, PDB; PMID 14755292; PDB:2aze]
15. RB1-E2F2-DP1 transcriptional repressor complex: RB1, TFDP1, E2F2 [ComplexPortal; PMID 14755292, 33952804; PDB:1n4m]